Curated lipid reactions of one Bos taurus enzyme (SwissLipids):

- 1-O-hexadecyl-2-acetyl-sn-glycero-3-phosphoethanolamine + H2O => 1-O-hexadecyl-sn-glycero-3-phosphoethanolamine + H+ + acetate [RHEA:41709]
- 1-O-hexadecyl-2-acetyl-sn-glycero-3-phosphate + H2O => H+ + 1-O-hexadecyl-sn-glycero-3-phosphate + acetate [RHEA:41705]
- 1-O-hexadecyl-2-acetyl-sn-glycero-3-phosphocholine + H2O => 1-O-hexadecyl-sn-glycero-3-phosphocholine + acetate + H+ [RHEA:40480]

The entry described above is PAFAH1B2 (Platelet-activating factor acetylhydrolase IB subunit alpha2, P68401), Bos taurus.